EC 1.3.1.55: cis-1,2-dihydroxycyclohexa-3,5-diene-1-carboxylate dehydrogenase (BRENDA)
Class: Oxidoreductases > Acting on the CH-CH group of donors > With NAD+ or NADP+ as acceptor
deleted, identical to EC 1.3.1.25